YAP1 regulon (part 6 of 10)
Saccharomyces cerevisiae S288c, YEASTRACT+

Systematic name: YML007W
Product: DNA-binding transcription factor YAP1
Targets: 6380 genes: 751 with DNA binding evidence, 6356 with expression evidence, 727 with both
Sign: positive means that the factor raises the gene's expression

LDS2, YOL046C, PSK2, NGL1, NOP12, RPP2A, YOL036W, SMC5, MSE1, OPI10, SIL1, YAP7, LAG2, TSR4, DIS3, TAT2, IRC10, YOL013W-A, HRD1, HTZ1, PLB3, RCL1, CSI2, TOP1, RPB11,
IZH2, RRP6, YSP3, UTP23, TSR3, SGT2, TIR4, TIR2, YOR015W, PET127, ROD1, SFM1, YOR024W, HST3, YOR029W, AKR2, YOR041C, IRC23, TOM6, DBP5, RAT1, ETT1, TMC1, NOB1, ASE1,
RPL3, YNG1, CYT1, MSA1, ALG8, VPS5, VAM10, GYP1, NRT1, CDC21, UFE1, RTS2, DIA2, TGL5, YOR082C, LPX1, TCB1, TMA46, ECM3, CMR2, ARF3, RKI1, RPS7A, NUP1, KTR1,
RAS1, RGS2, LEU9, TFC7, PFY1, LEO1, CAT5, ADE2, EFT1, YOR139C, SFL1, ARP8, LSC1, THI80, ELG1, PNO1, YOR146W, RPB2, SLP1, SME1, MTR10, YRR1, SWT1, RPS28A, GLN4,
YOR169C, YOR170W, YRM1, DCS2, HEM15, MPC54, GAC1, RPS30B, FYV12, SER1, YOR186W, MSB1, ULS1, THI72, SLK19, LIP5, YOR200W, YOR203W, NOC2, RET1, STE4, RUD3, STE13, MCT1, ODC2,
RPB8, ISU2, WTM2, WTM1, KIN4, RPL33B, IRC13, DFR1, PUS7, ESA1, ENV9, SRL1, YOR248W, CLP1, TMA16, CDC31, DSE3, FSF1, YTM1, RIM20, CAF20, YOR277C, FSH3, PLP2, YOR282W,
RRP36, YPK9, RPS10A, RRS1, UAF30, TIM18, BUD7, YOR300W, RAX1, ISW2, BIL1, MCH5, SLY41, SNU66, YOR309C, NOP58, RPL20B, SFG1, GNT1, FRT1, YOR325W, SNC2, PDR10, SCD5, YOR331C,
VMA4, YOR333C, MRS2, YOR338W, RPA43, RPA190, YOR342C, TYE7, REV1, PYK2, MNE1, MEK1, MSC6, GDS1, CIR2, SNX3, VTS1, PRE10, YOR364W, YOR366W, SCP1, RAD17, RPS12, GPB1, NDD1,
NUD1, GDH1, ATF1, AMF1, YOR379C, RDR1, FIT2, FEX1, YOR392W, PAU21, PAU22, SAM3, SAM4, ATP15, KAR9, PLC1, DIM1, KEL3, CUB1, APM1, YPL257W, CLN2, HFI1, YAH1, ATG41,
RPL36B, GAL4, YPL245W, SRP68, IQG1, CIN2, YPL238C, SUI3, ENV7, RVB2, FAS2, NEW1, RPL1A, SAR1, BMS1, YPL216W, CBP3, THI6, PUS1, NIP7, RKM1, TYW1, YPL205C, CSM4, RPL7B,
OXR1, APL5, RSA1, MF(ALPHA)1, MRN1, RTC6, RTT10, TCO89, CBC2, SPT14, COX10, MEX67, SVS1, YPL162C, CDC60, PET20, AIM44, TGS1, PRM4, RAD53, PPT2, NOP53, KES1, POC4, RPL33A,
YPL142C, GIP3, YPL136W, ISU1, COX11, TAF14, TBF1, HHO1, NAN1, KAP120, SPC29, TFB2, VPS30, IDI1, BEM3, YPL113C, CAR1, SYH1, INA17, MSY1, SEC62, NOG1, SSU1, RPS6A, YPL088W,
ELP3, SEC16, SEN54, MOT1, RPS9A, RPL21B, YPL077C, GPI2, GCR1, YTA6, UBP16, YPL071C, MUK1, YPL068C, HTC1, RGL1, TIM50, MFM1, PDR12, LGE1, KTR6, OAZ1, MNN9, DIG1, CAM1,
SGF11, NOP4, SSN3, MRX11, EGD1, PMA2, YFS1, SVL3, TRM44, ERG10, SMA1, SKS1, YPL025C, RMI1, RRP12, AEP3, HAT1, PDH1, AIM45, ICL2, REC8, SUT2, RPA135, TIF6, RLF2,
ATP20, AGC1, YME1, NTO1, GLN1, ERV2, TIF5, RPL43A, YPR044C, MCM16, TAH18, ATG11, MAK3, YPR053C, SMK1, SEC8, ARO7, FCY1, TKL1, YPR074W-A, YPR077C, TEF1, MDM36, SUA7, VPS69,
SRP54, NVJ2, ASR1, YPR099C, RPL11A, FHL1, COG4, ISR1, YTH1, MRD1, PIS1, RGC1, HOB2, CLB5, YPR123C, YPR127W, ANT1, SCD6, RPS23B, SPN1, TOM5, RRP9, MEP3, LOA1, TAZ1,
KAR3, YPR142C, RRP15, NOC4, ASN1, YPR147C, YPR150W, URN1, MAY24, TPO3, KRE6, GPH1, SGV1, ORC4, TIF3, YPR170C, VPS4, CSA1, AOS1, GDB1, RPO26, SKI3, QCR2, AQY1, YPR196W,
YPR197C, ARR2, YPR203W, Q0010, Q0032, COX1, AI1, AI2, AI3, AI4, AI5_ALPHA, ATP8, ATP6, Q0092, COB, BI2, BI3, BI4, VAR1, Q0142, Q0143, SCEI, Q0182, COX2, Q0255,
COX3, Q0297, BDH2, BDH1, ECM1, GPB2, PEX22, AIM2, SPC72, BOL3, YAL045C, GCV3, YAL042C-A, CDC24, CLN3, CDC19, RBG1, FUN12, MTW1, FUN19, POP5, GIP4, SNC1, DRS2, MAK16,
LTE1, PMT2, FUN26, CCR4, FUN30, LDS1, NTG1, DEP1, CYS3, SWC3, MDM10, SSA1, NUP60, ERP1, SEN34, BUD14, ADE1, KIN3, UIP3, KTD1, DFP2, PRM9, MST28, YAT1, SWH1,
YAR060C, YAR061W, YAR062W, PHO11, IMD1, YAR075W, YBL112C, YBL108W, PKC1, RTG3, YBL100C, ATP1, BNA4, BRN1, YBL096C, MRX3, YBL094C, ROX3, MRP21, AVT5, TEL1, HOI1, CDC27, YBL081W, NUP170,
ILS1, YBL073W, RPS8A, KTI11, YBL071C, YBL070C, AST1, PRS4, UBP13, YBL055C, TOD6, YBL053W, SAS3, MOH1, EDE1, PSY4, COR1, ECM13, FUI1, URA7, APL3, HEK2, PET9, YBL029W, YBL028C,
RPL19B, LSM2, NCL1, HAP3, POP8, FUS3, RRN6, FMT1, YBL012C, SCT1, LAA2, ALK2, HIR1, UTP20, HTA2, HTB2, RER2, DSF2, HHF1, HHT1, GRX7, MNN2, KAP104, GAL1, FUR4,
CHS3, ETR1, YBR027C, CDS1, RKM3, RPL4A, YBR032W, HMT1, CSG2, CHS2, ATP3, FAT1, GIP1, RPS11B, REB1, YBR051W, RFS1, PRP6, MUM2, ORC2, CNM1, YBR064W, NRG2, TAT1, RDH54,
PFF1, ECM33, RPG1, UBC4, TEC1, MIS1, RPL19A, AAC3, YBR085C-A, RFC5, POL30, TOK1, SIP4, YJL086C, TAX4, SCP160, PRY3, NET1, APQ13, SMC3, UTP18, YJL067W, MRPL8, COA3, IKS1,
ZAP1, LOG1, TIM54, IRC8, CHM7, UBX6, NSP1, LOH1, SNX4, HCA4, BET4, VPS53, NFT1, YPL276W, FDH2, YAR009C, YCL074W, YCL075W, YDR034C-D, YDR034C-C, YDR098C-A, YDR316W-B, YDR316W-A, YDR365W-A, YER160C,
YEL076C, IMP21, YEL076C-A, YER137C-A, YFL002W-A, YGR027W-A, YGR161C-C, YIL080W, YIL082W-A, YLR410W-A, GIP2, YOL103W-B, HXT12, YOR343W-B, YPR158C-D, YBL101W-A, YDR261C-D, YDR261W-A, YGR161W-A, YGR161W-B, YJR029W, YNL054W-B, YPR158W-B, YCL022C, YKR035C,
YLL047W, YLL044W

Microarray analysis - WT vs TF Deletion (indirect evidence; Salin 2008, PMID 18627600). Strain BY4742. Condition: Grown in YPD medium at 30 ºC to and A600 of 0.5. Sodium selenite (1 mM) treatment for 60 min. Transcription factor gene deletion. Genes negatively regulated (2600):
SEO1, YAL066W, YAL065C, YAL064W-B, TDA8, YAL064W, YBR090C, TIM12, PHO3, PHO5, RXT2, YBR103C-A, YMC2, AIM3, CYC8, LYS2, YBR116C, TEF2, CBP6, GRS1, YBR124W, VMA2, YBR134W, CKS1, MEC1,
YBR138C, BMT2, MAK5, SUP45, RTC2, TBS1, SPP381, RPB5, CNS1, SLI15, ICS2, AMN1, CDC28, POP7, PEX32, SEC66, SMY2, ECM31, RPS6B, PCH2, GDT1, NTC20, RPS9B, YBR190W, RPL21A,
RIM2, PGI1, YBR197C, MCM7, KTR3, DUR12, MET8, SDS24, YBR220C, PCS60, YBR224W, YBR226C, ROT2, SWC5, PBP2, ARC40, AAG1, ERT1, YBR242W, ISW1, ENP1, SRB6, TAE1, SHM1, YPT10,
TSC10, BIT2, EFM2, RIF1, YBR277C, DPB3, DUG2, APM3, VBA2, YCL076W, YCL068C, CHA1, MRC1, KRR1, FYV5, SPB1, LRE1, SPS22, POF1, YCL046W, ATG22, SRO9, GFD2, LSB5, BIK1,
HBN1, YCL023C, KCC4, LEU2, NFS1, BUD3, GBP2, CWH36, LDB16, YCL002C, RER1, CDC10, YCR006C, DFP3, RVS161, POL4, RBP95, YCR018C-A, MAK32, MAK31, YCR022C, RHB1, SYP1, RPS14A, SNT1,
ELO2, RRP43, RBK1, PHO87, BUD5, YCR038W-A, MATALPHA2, MATALPHA1, YCR041W, YCR043C, RRT12, IMG1, BUD23, YCR049C, THR4, CTR86, PWP2, YIH1, TAH1, BUD31, HCM1, RAD18, RSA4, SSK22, PAT1,
TRX3, YCR085W, CSM1, YCR090C, CDC39, CDC50, YCR097W-A, GIT1, YCR099C, YCR101C, RDS1, YDL241W, LRG1, ADY3, AIM6, MFG1, SSB1, HO, SHS1, RRI1, GDH2, NOP6, SHR3, UGA4, CWC2,
NHP2, GLE1, ACK1, TRM8, MGT1, YDL196W, NUS1, ARF1, RPL35A, RBS1, YDL185C-A, VMA1, PCL9, DLD2, AIR2, DLD1, PAR32, GLT1, SFA1, NRP1, CDC36, YDL162C, STE7, YDL158C, DMO2,
CMR1, CLB3, SAS10, ATG9, NOP14, COP1, YDL144C, CRD1, RPL35B, RDI1, RPP1B, EXP1, YFH1, HEM25, NUP84, TRM3, NSE4, POL3, BUG1, SNU23, PMT1, PMT5, UBX3, ASM4, LUC7,
YDL085C-A, NDE2, RPS16B, RPL13A, RPP1A, MDH3, RPL31A, BRE1, AHK1, YDL071C, BDF2, YDL068W, IDP1, UBC9, SYO1, RPS29B, TSR1, RAD59, PSA1, SLC1, LHP1, STP4, SIT4, MRP10, FAD1,
SIR2, YDL038C, PUS9, YDL032W, DBP10, ARP2, MPS1, YDL026W, DIA3, GPD1, YDL016C, TSC13, NOP1, SLX5, YDL012C, ATP16, MCD1, RMD1, RCR2, RAD57, SOK1, YDR010C, RPL4B, KCS1, GCV1,
FAL1, ATG31, SES1, RPS11A, REG1, MRH1, YDR034C-A, EHD3, KRS1, ENA2, HEM12, PST1, YOS9, MAK21, LCB2, RPS13, RTR2, SNF11, PPH3, TFB5, PDC2, SSS1, RRP1, VTC5, ILT1,
RLI1, YDR094W, YDR095C, GRX3, TVP15, ARX1, YDR102C, SPO71, ARP10, TRS85, FOB1, ALT2, YDR112W, YDR114C, MRPL1, APC4, VBA4, TRM1, KIN1, MTC5, FIN1, YCF1, VPS61, HPR1, MTQ2,
SAN1, MKC7, TAF12, SWI5, YDR149C, CTH1, GIR2, RPA14, YDR157W, ACL4, SEC1, TRM82, TAF10, CDC37, SEC7, SUP35, ARG82, HMO1, CSN9, NVJ3, PLP1, ATC1, SND1, YDR187C, SLY1,
RVB1, RKM2, YDR203W, COQ4, CPP2, GCD6, UPC2, SPR28, YDR220C, YDR222W, HTB1, HTA1, PCF11, HEM1, RTN1, LYS4, PRP42, SEC26, SNU56, PRP28, YDR250C, BTT1, MET32, RMD5, SWM1,
YDR278C, RRP45, PHM6, GCN2, RTT103, HRQ1, SRP101, DPL1, SUR2, ATP5, BFR2, PRO1, CFT1, GPI11, RSC3, PFU1, GIC2, SUM1, TFB1, SSF2, RAD34, IPK1, HIM1, SWA2, DAD4,
ASP1, MRPL35, PEP7, UTP4, YCG1, GPI8, RQC1, SWR1, YDR340W, YDR344C, SVF1, PAL1, YPS7, SBE2, YPQ2, YDR355C, CNL1, YDR360W, BCP1, ESC2, ESF1, MOR1, KEI1, VPS74, RGA2,
YRA1, ATO3, EFT2, UBA2, SXM1, NCB2, UTP5, HPT1, URH1, DIT2, RPB7, SIZ1, RRP17, YDR413C, YDR417C, RPL12B, SIP1, BNA7, TIF35, NPL3, GPI17, PPZ2, GPI19, DOT1, APT2,
SSN2, YDR444W, ECM11, RPS17B, ADA2, UTP6, GUK1, YDR455C, NHX1, TOM1, TFB3, STP1, SPP41, RMT2, YDR467C, SDC1, RPL27B, PRP3, YDR476C, SNM1, CWC21, VPS72, VPS60, RIB3, PKH1,
IZH1, RSM28, PUF6, ITR1, PLM2, SAM2, SPG3, GIN4, GRX2, YDR514C, EUG1, FPR2, URC2, YDR521W, AGE1, YDR526C, RBA50, HLR1, QCR7, CAB1, HSP31, PAD1, IRC4, YEL075C, YEL073C,
DSF1, HXT13, CAN1, CIN8, SOM1, HHY1, PCM1, HAT2, POL5, RPL12A, MAK10, TCA17, YEL045C, IES6, GTA1, GDA1, UTR2, UTR4, ANP1, MCM3, BUD16, RIP1, GEA2, URA3, PXP1,
MMS21, PMP2, EDC3, VAC8, YEA4, IRC22, NOP16, PMI40, FMP52, PAC2, TMA20, TIR1, PRP22, BUD25, SPC25, PRO3, YAT2, GCD11, SMB1, YER034W, ARB1, KRE29, YER039C-A, MXR1, SAH1,
ERG28, MEI4, SPO73, SAP1, CAJ1, ISD11, TPA1, JHD1, FCY2, RPL34A, HMF1, FCY21, FCY22, CEM1, GPP2, THO1, VHR2, YER066C-A, MOT2, ARG56, RNR1, VTC1, ALD5, YOS1, PTP3,
YER076C, YER079W, SER3, UTP7, LDM1, ILV1, DOT6, PTC2, MET6, YER091C-A, TSC11, RAD51, UBP9, PRS2, RPS8B, RTT105, NUP157, FLO8, KAP123, BOI2, SLX8, RPL23B, SHO1, YER119C-A, YER121W,
GLO3, YCK3, DSE1, RSP5, NSA2, LCP5, VFA1, RPS26B, PMD1, GLC7, YER134C, YER135C, YER137C, YER138W-A, EMP65, LSM5, PEA2, UBP3, YER152C, PET122, OXA1, BEM2, COG3, CHD1, BCK2,
RAD3, BRR2, RAD24, ECM32, YER186C, YER189W, YRF1-2, YFL064C, DAK2, SWP82, EMP47, RGD2, FMP32, SEC53, ACT1, YPT1, TUB2, RPO41, MOB2, RPL22B, RIM15, STE2, BST1, BUD27, FRS2,
GAT1, YFL019C, SMX2, GNA1, YFL015C, BLM10, VTC2, MSH4, SPB4, DEG1, LOC1, NIC96, SAD1, YFR006W, MIC19, DCV1, YFR012W-A, AIP5, FAB1, CSS2, HIS2, SMC2, RPL2A, RPL29, QCR6,
PHO4, RSC8, SAP155, ERJ5, KEG1, YFR057W, COS12, ADH4, ZRT1, HXK2, BRR6, RAI1, GUS1, ANK1, KAP114, CSE1, MTO1, ADE57, YGL230C, VID30, OST5, VRG4, COG1, NCS6, MIG2,
CHC1, KEX1, ARO8, MCM6, GCN1, YGL193C, IME4, COX13, CDC55, COX4, MND1, GTS1, YGL177W, YGL176C, XRN1, ROK1, PMR1, YGL165C, SUT1, YIP5, RCK1, YGL149W, RRT6, TIP20, GPI10,
FLC3, YGL138C, RPL1B, SNT2, CEG1, RSM23, SCS3, RPS2, NAB2, PRP43, ARO5, NSA1, CUE3, YGL109W, YGL108C, VPS73, RPL28, YGL102C, YGK1, LSG1, SRM1, PAN2, SPC105, NUP145, MF(ALPHA)2,
MMS2, LCL3, KXD1, HNM1, RPL7A, HSF1, YGL072C, NPY1, SGF73, MRH4, PUS2, OLE1, PRM8, TIF4632, RPT6, ALG13, YGL042C, YGL041C, MIG1, AGA2, CGR1, SCW11, CWH41, YGL024W, ALK1,
CKB1, JAC1, KAP122, PUF4, LEU1, PMA1, CDH1, CUL3, PEX31, NMA2, SNU71, MSB2, EAT1, YGR016W, UGA1, DPC29, YGR022C, THG1, YGR025W, RPS25A, POP6, IMO32, YGR035C, KSS1, BUD9,
YGR045C, TAM41, TFC4, UFD1, SCM4, FMP48, YGR054W, LST7, PEF1, SPR3, ADE6, COX18, SPT4, YGR067C, YGR069W, ENV11, YGR073C, PRP38, MRPL25, PAC10, YGR079W, TWF1, SLX9, RPL11B, UTP22,
PRP31, DRN1, VAS1, TPC1, ESP1, TEL2, MDR1, NOP7, CLB1, CLB6, DAM1, SPT6, COG2, MEP1, PPT1, YGR127W, UTP8, SYF2, CAF130, PRE9, YGR139W, CBF2, ENP2, RPL24B, YGR151C,
RSR1, CYS4, NSR1, YGR160W, TIF4631, YGR164W, TRS65, RBG2, CBP4, ERG1, ATF2, OKP1, QCR9, TYS1, TFG1, HGH1, BUB1, YGR190C, HIP1, FYV8, SNG1, PMT6, ELP2, TDA10, SER2,
YGR210C, ZPR1, SLI1, RTA1, RPS0A, CCH1, YGR219W, AMA1, YGR226C, DIE2, YGR228W, SMI1, NAS6, PHO81, SPG1, YGR242W, BRF1, MGA1, NOP19, ENO1, GND2, MTM1, TNA1, APL6, BUD32,
MES1, YGR265W, YGR269W, EFG1, YGR272C, YGR273C, TAF1, CWC22, SCW4, PXR1, UPA1, ZUO1, BIO2, IMA1, MAL13, YGR293C, YHL041W, EFM1, CBP2, SBP1, GUT1, OCA5, YHL026C, SNF6, SPO11,
MCO14, YHL017W, DUR3, OTU2, PRS3, STE20, YHL005C, MRP4, RPL14B, QCR10, LEU5, TCD1, STP2, TDA3, DIA4, ARD1, DED81, YHR020W, RPS27B, ECM12, MYO1, VMA16, RRM3, ERC1, PIH1,
PUT2, MSC7, SRB2, DDE1, INM1, FSH1, YHR049C-A, COX6, CIC1, RSC30, VMA22, GIC1, RPP1, PAN5, SSZ1, RRP3, SSF1, HTD2, DYS1, TRM5, ERG7, NOP10, QNS1, PPE1, NMD2,
YHR078W, IRE1, LAM4, STE12, IPI1, NAM8, RPF1, GAR1, HXT4, HXT1, SFB3, TRA1, SBE22, GRE3, YPT35, GGA2, APE4, COX23, TOM71, MSH1, ANS1, FUR1, ARP1, YHR130C, IGO2,
SPL2, RPL42B, CHS7, RPC10, DCD1, YHR145C, CRP1, IMP3, SKG6, MTC6, SPO12, SPO16, RTT107, LIN1, KEL1, PEX18, SOL3, DNA2, DBP8, NMD3, SPC97, YHR173C, ENO2, FMO1, GND1,
PFS1, KOG1, IKI1, CTF8, NVJ1, UTP9, RIX1, RPN10, SMN1, RPS4B, MNL1, SKN7, SET5, BAT1, YHR214W, PHO12, IMD2, YIL174W, CSS1, YIL165C, NIT1, SMU2, BNR1, AIM20, ESL1,
MLP2, RPL40A, SLN1, PAN6, YIL141W, RPL16A, ASG1, TAO3, RRT14, STH1, KGD1, SIM1, QDR2, RPI1, POR2, SDP1, HPM1, SEC24, DPH1, FYV10, LYS12, YIL092W, UTP25, ICE2, YIL086C,
SDS3, AIR1, THS1, PCI8, RPS24B, SEC6, EFM4, YRB2, SNP1, RGI2, YIL054W, GPP1, MMF1, SYG1, CBR1, PKP1, APQ12, CAP2, SSM4, YIL025C, HIS6, RPL2B, PDR11, TIR3, EST3,
FAA3, URM1, CFD1, YIL001W, DJP1, EGH1, PRI1, DSN1, SQT1, YIR020W-A, DAL81, YVH1, DAL1, DCG1, DAL3, LYS1, NRE1, YIR042C, PAU1, IMA4, IMA5, HXT8, OPT1, PEX2, ECM25,
PHO90, YJL195C, YJL193W, SOP4, RPS22A, MNN5, RPL17B, YJL175W, TOH1, ASG7, SET2, ERG20, TPK1, FAR1, FBP26, YJL150W, DAS1, RPA34, IDS2, IRC9, YUR1, TIF2, RPS21B, LCB3, MRS3,
YJL132W, AIM23, URA2, PBS2, LSM1, ALB1, YJL120W, YJL118W, PHO86, NCA3, UTP10, IME2, PAM16, GSH1, CHS6, SAP185, PHS1, RRN7, YJL022W, TPH3, NOP9, CCT8, CTK2, PRE3, MPP10,
MRX12, SAG1, SUI2, TDH2, PEX39, YJR015W, ILV3, ESS1, YJR018W, RBH2, GEA1, URB2, NUP85, VPS55, ANB1, UTR1, BFA1, HIT1, YJR056C, CBF1, MNN14, RPA12, CCT5, YAE1, RFC2,
HAM1, LIA1, YJR079W, EAF6, ACF4, GRR1, JSN1, BUD4, FIP1, IME1, RPL43B, JJJ3, YUH1, VPS25, ADO1, PXP2, STE24, ATP2, IBA57, RPS5, YJR124C, EFM3, STR2, NMD5, XPT1,
MET5, HIR3, IPA1, YJR142W, RPS4A, HMS2, THI11, MPH3, YKL223W, YKL222C, COS9, URA1, DOA1, LOS1, EAP1, MNN4, PEX1, DPH2, CNB1, ASH1, LOT5, FAS1, PRS1, RPL17A, COY1,
YKL177W, LST4, EBP2, YKL169C, KKQ8, TPK3, YKL165C-A, MCD4, PIR1, PIR3, KDX1, APE2, RSM22, NNR2, MCR1, SDH1, RPC25, LTV1, TGL1, CTK1, RMA1, PMU1, PGM1, RRN3, SSH4,
OAC1, PRR1, YKL115C, APN1, ABF1, YKL111C, KTI12, HAP4, SLD2, YKL107W, YKL106C-A, AAT1, UTP11, MTC2, CWP1, YJU2, CAB3, MDH1, RRP14, TEF4, VMA5, SMY1, DHR2, LHS1, STB6,
NUP100, MNR2, YKL063C, BLI1, NUP120, TMA19, MDM35, YKL053W, CSE4, ANR2, DCW1, PHD1, NFU1, RGT1, TTI1, YKL030W, MAE1, TCD2, PAN3, URA6, SPT23, RAM2, SWD2, HCS1, MRT4,
CAP1, RPL14A, AUR1, MET14, MRPL13, MEH1, YPT52, YKR015C, HEL1, NTR2, DBP7, RPC37, SAP190, YKR032W, YKR033C, KAE1, SHB17, UIP5, YKR047W, NAP1, FMP46, DYN1, TRM2, UTP30, TFA2,
LAS1, PAM17, GPT2, BET3, YKR070W, DRE2, SIS2, YKR073C, AIM29, TRZ1, MTD1, RPF2, NUP133, OMA1, PXL1, SRL3, SRP40, RPL40B, BAS1, FLO10, VBA5, MMP1, JLP1, YLL054C, YLL053C,
YBT1, RPL8B, VPS13, ENT4, GRC3, RIX7, YLL032C, FRA1, ISA1, HIF1, SPA2, YLL020C, DPS1, SOF1, COX17, DRS1, MMM1, ORC3, RTT109, NOC3, CMS1, RLP24, MEU1, YEH2, IRC25,
IZH3, AAT2, ADE16, RPL15A, YLR031W, RSC58, MLH2, YLR036C, COX12, AFB1, NFG1, TRX1, STU2, YLR046C, RPS0B, MLO50, EMA19, FCF2, OSW2, ERG3, SHM2, REX2, FRS1, RPL22A, BUD28,
BMT6, FYV7, MEF1, RGR1, LAM6, RFU1, BUD20, RPL10, SIC1, SRL2, EMP70, SMC4, CSF1, GEP5, GIS3, IOC2, KIN2, MIM2, SEN2, REA1, YLR111W, HOG1, AVL9, YPS3, YLR124W,
YLR126C, DIP2, ZRT2, ACE2, USB1, PDC5, NHA1, RRN5, DPH6, ACF2, SPE4, SMD3, STM1, ACS2, RNH203, ASP3-3, YLR162W, DPH5, TAG1, CBF5, YLR179C, SAM1, VTA1, TOS4, EMG1,
MDL1, MMR1, PEX13, PWP1, NOP56, YLR198C, PBA1, HRD3, TUB4, RSA3, UTP13, IFH1, ECM22, YLR230W, BNA5, YLR232W, TOP3, VPS34, GPN3, MAP1, YEF3, GSY2, VPS63, TMA7, RPS28B,
PDR8, BOP2, SEC22, YCS4, YLR278C, YLR279W, YLR280C, NNT1, CTS1, YLR287C, RPS30A, GCD7, GSP1, HRI1, ACO1, STT4, CDA2, CDC25, ATG39, CDC3, TAD3, YLR317W, BUD6, MMS22, SFH1,
RPL38, NMA1, CHS5, JIP3, NUP2, YLR339C, RPP0, SPO77, CIS1, KAP95, DIC1, BUD8, TAL1, ILV5, RSC2, YLR358C, ADE13, STE11, YLR363W-A, GRX8, YLR366W, ROM2, ELO3, VID22, YLR374C,
STP3, CTF3, IKI3, VAC14, RPS29A, ATP10, CST9, AFG2, SKI2, BDF1, YLR400W, DUS3, YLR402W, SFP1, DUS4, RPL31B, GAG1, VIP1, BER1, INA1, VPS36, CDC73, URA4, DCK1, CRN1,
SEN1, IMD3, CNA1, DIF1, LSM3, SEC39, SIR3, GMC2, FPR4, SST2, RIF2, PDP3, PAU4, YLR462W, YLR464W, YRF1-5, RSC9, ERG13, GTR1, DAT1, YML108W, URA5, NUP188, YML101C-A, YML096W,
YML094C-A, UTP14, PRE8, UFO1, TUB1, YML084W, YML083C, TDA9, WAR1, FPR3, RPL6A, TCB3, POB3, SMA2, ORC1, OGG1, SML1, YML053C, RRN11, CAT2, LFT1, CGI121, AMD1, YOX1, RPS18B,
RPS17A, APT1, CVM2, YML018C, PSP2, ERV25, RAD33, SPT5, YML009W-B, YML009C-A, ERG6, GIS4, YML003W, YPT7, AIM34, TAF4, PLB2, YMR007W, ANY1, BUD22, ERG5, STB4, MAC1, YMR027W, TAP42,
FAR8, HOF1, MIH1, ARG80, ERB1, FAR3, STV1, AAC1, YMR057C, SAM37, RNA14, MOT3, IRC21, SEC14, NAM7, YMR082C, ADH3, SEG1, NPL6, UTP15, CTF13, ATP25, MUB1, SPG4, MYO5,
YMR114C, ASC1, SPC24, ADE17, PKR1, EPO1, DLT1, SAS2, ECM16, POM152, RRB1, JLP2, GID8, YMR135W-A, SIP5, RPL13B, FDO1, TIF34, LDO45, IMP1, YIM1, YMR153C-A, RIM13, MRPS8, HLJ1,
MME1, CEP3, SIP18, YMR187C, SGS1, SPG5, GYL1, YMR194C-A, CIK1, CLN1, RAD14, ERG2, TOM40, PFK2, HFA1, YMR209C, GAS3, SKY1, GUA1, TRS130, ESC1, FMP42, FSH2, UBP8, MTF1,
RPS10B, RNH1, YHM2, RPL20A, FAA4, RKR1, YMR253C, COX7, PRP24, RRN9, ABZ2, HAS1, GOT1, YMR294W-A, GSR1, LCB1, PRC1, LIP1, DYN3, ADE4, YMR304C-A, SCW10, GAS1, NIP1, ELP6,
YMR316C-A, YMR316C-B, YNL337W, SNO2, SNZ2, PEX6, MDJ2, EGT2, FIG4, HXT14, PHA2, EMW1, ZIM17, KRI1, BXI1, YNL303W, RPS19B, TOS6, TRF5, CLA4, MRX6, RIM21, PUS4, RFC3, PCL1,
SEC21, MRPL10, POP3, CAF120, BOR1, TOF1, BNI1, BSC4, PIK1, POL2, ORC5, LTO1, SIP3, FOL1, RTC4, MRPL17, NRD1, MPA43, RPA49, CRS1, SUI1, NAR1, YTP1, YNL235C, BNI4,
CSL4, URE2, YNL228W, JJJ1, SSU72, POP1, ALG9, PPN2, RAP1, MER1, SSB2, RIO2, RTT106, YNL205C, SPS18, PSY2, GCR2, YNL198C, SLZ1, DUG3, SRP1, KAR1, UBP10, MRPL19, NPR1,
IPI3, RHO5, RPS3, MRPL22, NOP13, PSD1, FMP41, YNL162W-A, RPL42A, CBK1, YGP1, ASI2, PGA1, IGO1, GIM3, RPC31, YNL150W, YNL143C, MEP2, AAH1, YNL140C, EAF7, FPR1, TOM22, NAF1,
NCS2, DMA2, YNL114C, RPC19, DBP2, CYB5, NOP15, YAF9, INP52, YNL105W, LEU4, POL1, MIC27, PHO23, RPS7B, YNL095C, RHO2, TCB2, PMS1, EOS1, TPM1, NIS1, MLF3, MSK1, LAT1,
RPL16B, RPL9B, SUN4, GCD10, NOP2, ARP5, VAC7, COX5A, ALG11, SLM2, YNL046W, YIP3, GPI15, IDH1, HHT2, HHF2, KTR5, YNL028W, SSN8, FAP1, ARK1, YNL019C, YNL018C, PUB1, SPO1,
PYP1, SIS1, HRB1, RLP7, DOM34, YNR001W-A, RPC34, YNR005C, PRP2, URK1, SMM1, ACC1, TIM23, RCF2, ATP23, SNF12, MPP6, SEC12, HUB1, MRPS12, DBP6, COQ2, MVD1, AGA1, TRM112,
FPK1, MSO1, LYS9, POP2, NOG2, ESF2, HOL1, PUL4, DSE4, HXT17, AIF1, PAU6, AAD15, YOL163W, YOL162W, YOL160W, DCP1, CTR9, NOP8, RRP40, PPM2, ARG8, RTC1, PFK27, HRT1,
ALR1, YGK3, MDH2, TRM11, HRP1, RPS19A, YOL118C, RRI2, PAP2, ZEO1, YOL107W, WSC3, IZH4, WRS1, HMI1, RFC4, TRM10, ADH1, PHM7, IRA2, REX4, ATP19, BRX1, MDM20, YOL075C,
NUF2, PRS5, GPD2, PSH1, SPE2, GAL11, LDS2, PSK2, NOP12, RPP2A, YOL036W, SMC5, MSE1, OPI10, SIL1, YAP7, MDM38, MIM1, LAG2, TSR4, DIS3, TAT2, TOS7, YOL014W, YOL013W-A,
HTZ1, PLB3, RCL1, CSI2, TOP1, IZH2, PHO80, YSP3, UTP23, TSR3, SGT2, TIR2, YOR012W, YOR015W, PET127, ROD1, SFM1, HST3, AKR2, CKB2, YOR041C, IRC23, TOM6, DBP5, STD1,
RAT1, YOR050C, ETT1, NOB1, ASE1, RPL3, YNG1, CYT1, MSA1, ALG8, VPS5, GYP1, NRT1, SKI7, BUD21, DIA2, TGL5, YOR082C, PTC5, TMA46, ARF3, RKI1, RPS7A, NUP1, KTR1,
RAS1, VAM3, RGS2, LEU9, TFC7, PFY1, LEO1, ADE2, EFT1, SFL1, ARP8, THI80, ELG1, PNO1, YOR146W, RPB2, SME1, MTR10, YRR1, SWT1, RPS28A, GLN4, YOR169C, YRM1, DCS2,
ALE1, HEM15, MPC54, GAC1, SER1, MSB1, ULS1, THI72, SLK19, BFR1, YOR200W, NOC2, RET1, STE4, AIM41, RUD3, STE13, ODC2, RPB8, HER1, WTM2, WTM1, KIN4, RPL33B, IRC13,
DFR1, ABP140, PUS7, ESA1, ENV9, YOR248W, CLP1, TUM1, TMA16, SEC63, CDC31, DSE3, PAC1, FSF1, YTM1, RIM20, FSH3, PLP2, YOR282W, RDL2, RRP36, SNF2, RPS10A, RRS1, UAF30,
YOR296W, TIM18, YOR300W, RAX1, ISW2, BIL1, MCH5, SLY41, SNU66, YOR309C, NOP58, RPL20B, SPS4, SFG1, GNT1, FRT1, YOR325W, PDR10, SCD5, YOR331C, YOR333C, MRS2, UBC11, RPA43, RPA190,
YOR342C, TYE7, REV1, MNE1, GDS1, CIR2, SNX3, VTS1, PRE10, YOR366W, SCP1, RAD17, RPS12, GPB1, NDD1, AMF1, YOR379C, FIT2, FEX1, YOR392W, PAU21, PAU22, YPL278C, SAM3, ATP15,
KAR9, DIM1, DIP5, KEL3, YPL257W, CLN2, BBP1, HFI1, YAH1, ATG41, GAL4, YPL245W, IQG1, CIN2, SUI3, ENV7, RVB2, FAS2, YPL229W, ALG5, NEW1, FLC1, RPL1A, SAR1, BMS1,
YPL216W, CBP3, THI6, PUS1, NIP7, RKM1, TYW1, CSM4, ETL1, RPL7B, APL5, RSA1, GUP2, MF(ALPHA)1, MRN1, RTT10, TCO89, PPQ1, SPT14, COX10, DAP1, MEX67, SVS1, YPL162C, CDC60,
PET20, AIM44, NOP53, KES1, POC4, YPL142C, FRK1, GIP3, ISU1, COX11, TAF14, TBF1, SPC29, TFB2, VPS30, IDI1, BEM3, YPL113C, CAR1, CQD1, ELP4, MSY1, SEC62, NOG1, SSU1,
RPS6A, ELP3, SEC16, RPS9A, RPL21B, YPL077C, GPI2, GCR1, YTA6, YPL073C, UBP16, YPL071C, MUK1, YPL068C, HTC1, TIM50, MFM1, PDR12, LCL1, KTR6, MNN9, DIG1, CAM1, SGF11, NOP4,
SSN3, ISM1, EGD1, PMA2, SVL3, TRM44, SUV3, ERG10, SMA1, RMI1, MET12, VTC3, RRP12, CHL1, AEP3, AIM45, ICL2, REC8, SUT2, RPA135, TIF6, DSS4, RLF2, MCM4, YME1,
NTO1, ARP7, GLN1, VMA13, ERV2, RPL43A, YPR044C, TAH18, ATG11, MAK3, NHP6A, YPR053C, SMK1, SEC8, ARO7, FCY1, YPR063C, MED1, YPR071W, TKL1, YPR074W-A, TEF1, MDM36, SUA7, VPS69,
SRP54, NVJ2, YPR092W, ASR1, YPR099C, SNT309, RPL11A, FHL1, COG4, ISR1, PIS1, ALE2, RGC1, HOB2, CLB2, YPR123C, YPR127W, ANT1, SCD6, RPS23B, SPN1, CTF4, RRP9, MEP3, LOA1,
KAR3, YPR142C, RRP15, NOC4, YPR147C, YPR150W, URN1, MAY24, PIN3, GPH1, ORC4, TIF3, RHO1, JIP5, YPR170C, AOS1, GDB1, RPO26, SKI3, RPC82, QCR2, AQY1, OPT2, ARR1, ARR2,
YPR203W, Q0010, Q0032, COX1, AI1, AI2, AI3, AI4, AI5_ALPHA, ATP8, ATP6, Q0092, COB, BI2, BI3, BI4, VAR1, Q0142, Q0143, Q0144, SCEI, COX2, Q0255, COX3, Q0297,
BDH2, BDH1, ECM1, PEX22, AIM2, BOL3, YAL042C-A, CDC19, RBG1, FUN12, MTW1, POP5, PRP45, DRS2, MAK16, LTE1, PMT2, CCR4, ATS1, FUN30, LDS1, DEP1, CYS3, MDM10, SSA1,
SEN34, ADE1, KIN3, KTD1, DFP2, PRM9, YAT1, SWH1, YAR060C, YAR061W, YAR062W, YAR066W, YAR069C, PHO11, IMD1, YAR075W, YBL109W, PKC1, YBL100C, ATP1, BRN1, YBL096C, MRX3, YBL094C, ROX3,
AVT5, TEL1, RPL23A, HOI1, BOI1, CDC27, YBL081W, NUP170, ILS1, YBL073W, RPS8A, KTI11, YBL071C, AST1, PRS4, UBP13, SKT5, TOD6, YBL053W, SAS3, EDE1, COR1, ECM13, FUI1, URA7,
STU1, HEK2, PET9, YBL028C, RPL19B, LSM2, NCL1, HAP3, POP8, FUS3, RRN6, FMT1, ALK2, HIR1, UTP20, HTA2, HTB2, RER2, DSF2, HHF1, HHT1, GRX7, KAP104, GAL1, FUR4,
POA1, CHS3, YBR027C, YPK3, CDS1, RKM3, RPL4A, YBR032W, EDS1, HMT1, CHS2, ATP3, FIG1, FAT1, TCM62, RPS11B, REB1, YBR051W, RFS1, PRP6, AKL1, ORC2, NRG2, TIP1, BAP2,
TAT1, YBR071W, RDH54, PFF1, RPG1, UBC4, TEC1, MIS1, RPL19A, AAC3, IST2, POL30, TOK1, DPB11, SIP4, YJL086C, EXO70, TAX4, SCP160, PRY3, NET1, APQ13, UTP18, YJL067W, MRPL8,
COA3, LAS21, ZAP1, TIM54, IRC8, MTR4, NSP1, LOH1, SNX4, HCA4, VPS53, ECM19, NFT1, SDC25, YPL276W, FDH2, YAR009C, YCL075W, YDR034C-D, YDR098C-B, YDR098C-A, YDR316W-B, YDR365W-A, YER160C, YFL002W-A,
YGR027W-B, YGR027W-A, YGR109W-B, YIL171W, YIL080W, YIL082W-A, LYS21, YLR035C-A, YLR256W-A, YLR410W-A, YML039W, YML040W, YOL103W-B, YOR343W-B, YPR158C-D, YBL101W-A, YDR261C-D, YDR261W-A, YGR161W-A, YGR161W-B, YPR158W-B, YCL022C, YKR035C, YLL047W, YLL044W

Microarray analysis - WT vs TF Deletion (indirect evidence; Salin 2008, PMID 18627600). Strain BY4742. Condition: Grown in YPD medium at 30 ºC to and A600 of 0.5. Sodium selenite (1 mM) treatment for 80 min. Transcription factor gene deletion. Genes negatively regulated (2722):
SEO1, YAL066W, YAL065C, YAL064W-B, YAL064W, YBR090C, TIM12, PHO3, PHO5, PBY1, RXT2, VPS15, MMS4, EXO84, YBR103C-A, YMC2, AIM3, ALG1, CYC8, LYS2, YBR116C, TKL2, CBP6, GRS1, YBR124W,
VMA2, YBR134W, CKS1, MEC1, YBR138C, BMT2, MAK5, SUP45, RTC2, TBS1, RPB5, CNS1, SLI15, ICS2, AMN1, CDC28, EXO5, UBS1, POP7, PEX32, SEC66, SMY2, ECM31, RPS6B, SMP1,
YBR184W, PCH2, GDT1, NTC20, RPS9B, YBR190W, RIM2, MED8, MSI1, PGI1, YBR197C, MCM7, LDH1, KTR3, DUR12, MET8, SDS24, PYC2, YBR220C, PCS60, YBR224W, YBR225W, ROT2, SWC5, PBP2,
ARC40, AAG1, ERT1, YBR242W, ISW1, ENP1, HIS7, ARO4, MRPS5, SRB6, TRS20, MTC4, RCF3, TAE1, SHM1, YPT10, TSC10, REI1, EFM2, RIF1, YBR277C, DPB3, APM3, CTP1, VBA2,
MAL31, YBR300C, YCL076W, YCL068C, CHA1, KRR1, FYV5, SPB1, LRE1, APA1, SPS22, YCL046W, ATG22, SRO9, GFD2, RRP7, BIK1, HBN1, YCL023C, KCC4, LEU2, NFS1, DCC1, GBP2, SGF29,
CWH36, LDB16, YCL002C, RER1, CDC10, YCR006C, RVS161, ADY2, YCR013C, POL4, RBP95, YCR018C-A, MAK32, MAK31, YCR022C, PMP1, YCR025C, RPS14A, SNT1, ELO2, RRP43, RBK1, PHO87, BUD5, YCR038W-A,
MATALPHA1, YCR043C, PER1, RRT12, BUD23, YCR049C, THR4, PWP2, YIH1, TAH1, TVS1, YCR064C, BUD31, HCM1, RSA4, SSK22, PAT1, TRX3, YCR085W, YCR087C-A, MSH3, CDC39, HMRA1, YCR097W-A, GIT1,
YCR099C, YCR101C, RDS1, YDL241W, LRG1, ADY3, GUD1, AIM6, MFG1, SSB1, YDL228C, HO, SHS1, YDL221W, RRI1, GDH2, PRR2, NOP6, SHR3, YDL211C, UGA4, CWC2, NHP2, ACK1, TRM8,
MGT1, YDL196W, SEC31, SNF3, NUS1, ARF1, RPL35A, RBS1, VMA1, PCL9, DLD2, GID12, DLD1, PAR32, GLT1, NRP1, CDC36, STE7, YDL158C, DMO2, CMR1, CLB3, MSH5, SAS10, ATG9,
NOP14, COP1, CRD1, RPO21, SCM3, RGT2, RDI1, RPP1B, VCX1, PCL2, EXP1, NUP84, IWR1, TRM3, RRP42, KIN28, MSS2, NSE4, POL3, PMT1, PMT5, UBX3, LUC7, YDL085C-A, NDE2,
RPS16B, RPL13A, RPP1A, MDH3, VAM6, RPL31A, AHK1, CBS1, YDL068W, IDP1, PEX19, UBC9, SYO1, RPS29B, TSR1, RAD59, MBP1, PSA1, PBP4, SLC1, LHP1, STP4, SIT4, MRP10, FAD1,
SIR2, YDL041W, YDL038C, BSC1, PUS9, YDL032W, DBP10, PRP9, MPS1, YDL026W, DIA3, GPD1, YDL016C, TSC13, NOP1, YDL009C, MED2, ATP16, MCD1, NHP10, RMD1, YRB1, RCR2, RAD57, MAF1,
YDR010C, RPL4B, KCS1, GCV1, FAL1, SES1, RPS11A, REG1, MRH1, EHD3, KRS1, ENA2, HEM13, HEM12, YDR053W, PST1, YOS9, TGL2, MAK21, RPS13, PAA1, IPT1, SNF11, PPH3, TFB5,
PDC2, RRP8, SSS1, RRP1, VTC5, RLI1, YDR095C, MSH6, ARX1, YDR102C, SPO71, TMS1, ARP10, FOB1, ALT2, MRX14, APC4, TRM1, DPB4, KIN1, MTC5, FIN1, YCF1, VPS61, HPR1,
MTQ2, SAN1, MKC7, TAF12, SWI5, EKI1, YDR149C, NUM1, CTH1, GIR2, RPA14, YDR157W, ACL4, TRM82, TAF10, SEC7, SUP35, ARG82, HMO1, CSN9, NVJ3, SCC2, CDC1, PLP1, ATC1,
SND1, YDR187C, RVB1, NUP42, RKM2, VPS64, CPP2, GCD6, SPR28, YDR220C, YDR222W, HTB1, HTA1, PCF11, HEM1, RTN1, LYS4, PRP42, SEC26, SNU56, BUD26, PRP28, YDR250C, BTT1, MET32,
RMD5, SWM1, YDR262W, HEL2, YDR271C, YDR278C, RRP45, PHM6, MRX10, RTT103, HRQ1, SRP101, SUR2, ATP5, BFR2, PRO1, CFT1, GPI11, RSC3, PFU1, GIC2, SUM1, TFB1, RAD34, IPK1,
HIM1, SWA2, DAD4, ASP1, MRPL35, PEP7, UTP4, YCG1, GPI8, RQC1, YDR340W, YDR341C, SVF1, MRP1, PAL1, YPS7, YPQ2, CNL1, YDR360W, BCP1, ESC2, ESF1, YPR1, DXO1, VPS74,
LSM6, RGA2, YRA1, NKP1, ATO3, EFT2, RVS167, UBA2, SXM1, YDR396W, NCB2, HPT1, URH1, YDR401W, DIT2, RPB7, PDR15, TRS120, SIZ1, RRP17, YDR413C, ERD1, YDR417C, RPL12B, SIP1,
SNX41, BNA7, TIF35, NPL3, YDR433W, GPI19, DOT1, APT2, SSN2, ECM11, RPS17B, ADA2, UTP6, GUK1, YDR455C, TOM1, STP1, SPP41, RMT2, YDR467C, TLG1, SDC1, RPL27B, PRP3, SNM1,
CWC21, VPS60, IZH1, RSM28, PUF6, ITR1, SEC20, RPL37B, PLM2, SAM2, SPG3, GIN4, GNP1, GRX2, YDR514C, GRH1, EUG1, FPR2, URC2, YDR521W, SPS1, AGE1, YDR526C, RBA50, HLR1,
QCR7, HSP31, STL1, PAD1, FDC1, YDR544C, YEL075C, YEL073C, DSF1, HXT13, HPA3, CIN8, SOM1, PCM1, HAT2, POL5, RPL12A, MAK10, TCA17, YEL045C, IES6, GTA1, GDA1, UTR2, ANP1,
MCM3, BUD16, RIP1, PXP1, MMS21, PMP2, NPP2, VAC8, IRC22, MNN1, NOP16, PMI40, FMP52, NUG1, PAC2, TMA20, TIR1, PRP22, BUD25, AFG3, SPC25, SBH2, PRO3, YAT2, GCD11,
SMB1, CHZ1, FIR1, YER034W, ARB1, KRE29, YER039C-A, MXR1, SAH1, MEI4, SPO73, SAP1, TPA1, JHD1, FCY2, RPL34A, HMF1, FCY21, FCY22, CEM1, THO1, VHR2, MOT2, RNR1, VTC1,
ALD5, RPS24A, PTP3, AIM9, SER3, UTP7, LDM1, ILV1, DOT6, IES5, TSC11, UBP9, PRS2, RPS8B, RTT105, GLE2, FLO8, KAP123, BOI2, SPR6, RPL23B, SHO1, YER119C-A, YER121W, GLO3,
YCK3, DSE1, RSP5, NSA2, LCP5, VFA1, RPS26B, PMD1, GLC7, YER134C, YER135C, YER137C, YER138W-A, EMP65, LSM5, PEA2, UBP3, YER152C, PET122, OXA1, BEM2, MYG1, COG3, SPT2, CHD1,
PAB1, RAD3, BRR2, ECM32, ISC10, FMP10, YER186C, YRF1-2, YFL064C, YFL063W, DAK2, YFL051C, SWP82, RGD2, SEC53, ACT1, TUB2, RPO41, MOB2, RPL22B, RIM15, CAK1, BST1, BUD27, FRS2,
GAT1, YFL019C, LPD1, GNA1, YFL015C, VTC2, MSH4, SPB4, DEG1, LOC1, SAD1, MIC19, DCV1, YFR012W-A, GSY1, AIP5, CSS2, CDC14, SMC2, RPL2A, RPL29, QCR6, PHO4, RSC8, IRC5,
SAP155, KEG1, RMD8, RET2, COS12, YGL262W, YPS5, YGL258W-A, ADH4, ZRT1, HXK2, RAI1, GUS1, ANK1, KAP114, MTO1, YGL235W, ADE57, YGL230C, OST5, VRG4, NCS6, MIG2, CHC1, YGL204C,
ARO8, YGL199C, GCN1, YGL193C, IME4, COX13, CDC55, RPS26A, COX4, TPN1, YGL185C, STR3, YGL182C, GTS1, YGL176C, SAE2, ROK1, YGL165C, YRB30, SUT1, YIP5, RCK1, YGL152C, YGL149W, RPL9A,
RRT6, FLC3, YGL138C, MRM2, RPL1B, ITC1, SNT2, RSM23, SCS3, RPS2, NAB2, PRP43, TAF6, NSA1, YGL108C, VPS73, RPL28, YGL102C, YGK1, SEH1, LSG1, SRM1, PAN2, NUP145, LIF1,
MF(ALPHA)2, MMS2, LCL3, SCY1, KXD1, HNM1, RPL7A, MPS2, HSF1, YGL072C, AFT1, RPB9, NPY1, SGF73, MRH4, PUS2, YBP2, OLE1, PRM8, TYW3, TIF4632, RPT6, RNA15, YGL042C, YGL039W,
RPL24A, RPL30, CGR1, SCW11, CWH41, PGD1, GET1, JAC1, ATE1, PUF4, LEU1, PMA1, BRP1, CDH1, ERP6, CUL3, PEX31, NMA2, SNU71, MSB2, YGR016W, UGA1, DPC29, RPS25A, POP6,
IMO32, RPL26B, YGR035C, KSS1, BUD9, RME1, YGR045C, TFC4, SCM4, FMP48, PEF1, ERG25, ADE6, SPT4, YGR064W, YGR067C, YGR069W, ENV11, YGR073C, PRP38, PAC10, YGR079W, TWF1, SLX9, TOM20,
PDC6, PRP31, DBF2, DRN1, VAS1, RRP46, TPC1, ESP1, MDR1, GTF1, NOP7, CLB1, CLB6, YGR111W, DAM1, YGR114C, SPT6, NUP57, MEP1, PPT1, UTP8, PRE9, CBF2, ENP2, RPL24B,
CCM1, YGR151C, RSR1, CYS4, NSR1, TIF4631, YGR164W, PEX35, PUS6, RBG2, ERG1, ATF2, TIM13, YGR182C, QCR9, TYS1, TFG1, HGH1, BUB1, CRH1, HIP1, FYV8, SNG1, ELP2, SER2,
YGR210C, ZPR1, SLI1, RPS0A, CCH1, CRM1, YGR219W, AMA1, YGR226C, SMI1, NAS6, PHO81, MIC26, SPG1, BRF1, MGA1, NOP19, ENO1, TNA1, BUD32, MES1, YGR265W, EFG1, YGR272C, SCW4,
PXR1, UPA1, ZUO1, BIO2, IMA1, YGR290W, YGR293C, YHL041W, EFM1, SBP1, GUT1, OCA5, YHL026C, NPR3, SPO11, MCO14, YHL017W, DUR3, OTU2, PRS3, ETP1, STE20, YHL005C, MRP4, HSE1,
RPL14B, QCR10, LEU5, TCD1, ERG11, TDA3, RPL27A, DIA4, ARD1, DED81, YHR020W, RPS27B, ECM12, MYO1, VMA16, RRM3, ERC1, NEL1, BRL1, PUT2, MSC7, BCD1, SRB2, DDE1, INM1,
FSH1, YHR049C-A, COX6, CIC1, YHR054C, VMA22, GIC1, RPP1, PAN5, SSZ1, RRP3, SSF1, HTD2, DYS1, TRM5, ERG7, NOP10, QNS1, PPE1, NMD2, YHR078W, IRE1, LAM4, KSP1, IPI1,
RPF1, GAR1, HXT4, SFB3, TRA1, GEP4, SBE22, GRE3, GGA2, APE4, BZZ1, DMA1, TOM71, MSH1, YHR125W, ANS1, FUR1, ARP1, YHR130C, YHR131C, SPL2, RPL42B, CHS7, RPC10, DCD1,
YHR145C, CRP1, MRPL6, IMP3, SKG6, MTC6, SPO12, SPO16, RTT107, LAM1, LIN1, KEL1, PEX18, SOL3, DNA2, MTG2, DBP8, NMD3, SPC97, YHR173C, ENO2, SVP26, GND1, PFS1, KOG1,
IKI1, NVJ1, UTP9, RIX1, RPN10, SMN1, RPS4B, MNL1, SCH9, SKN7, SET5, BAT1, YHR212C, YHR214W, PHO12, IMD2, YIL174W, NIT1, SMU2, POT1, BNR1, AIM20, UBP7, ESL1, RPL40A,
SLN1, PAN6, NDC80, YIL141W, AXL2, RPL16A, ASG1, TAO3, RRT14, STH1, KGD1, SIM1, QDR2, RPI1, HOS4, HPM1, SEC24, DPH1, YIL102C, BMT5, LYS12, YIL092W, UTP25, ICE2, YIL086C,
KTR7, CAB2, AIR1, THS1, SEC28, PCI8, RPS24B, SEC6, EFM4, YRB2, SNP1, RGI2, YIL054W, GPP1, MMF1, SYG1, MET30, CBR1, PKP1, APQ12, CAP2, ULP2, SSM4, IRR1, YIL025C,
ATG45, HIS6, RPL2B, PDR11, YIL012W, TIR3, EST3, FAA3, URM1, NAS2, BET1, CFD1, INP51, YIL001W, SGN1, MPH1, AIM21, DJP1, EGH1, PRI1, DSN1, STS1, SQT1, RPR2, YAP5,
DAL81, YVH1, DCG1, DAL3, MGA2, LYS1, NRE1, IRC24, PAU1, IMA4, IMA5, HXT8, OPT1, PEX2, PHO90, YJL195C, CDC6, YJL193W, RPS22A, RPL39, MNN5, PFD1, ATG27, RPL17B, YJL175W,
TOH1, ASG7, SET2, ERG20, TPK1, JJJ2, PIR5, CIS3, FAR1, SSY5, FBP26, VPS35, SNA3, YJL150W, RPA34, SMT1, IDS2, IRC9, TIF2, RPS21B, YJL132W, AIM23, URA2, LSM1, ALB1,
YJL120W, YJL119C, YJL118W, NCA3, UTP10, YJL107C, PAM16, CHS6, SAP185, PHS1, RRN7, TPH3, YJL015C, RPC17, NOP9, YJL007C, CTK2, OST1, PRE3, MPP10, MRX12, SAG1, SUI2, TDH2, MET3,
